EIF5A hypusination in Plasmodium vivax (strain Salvador I)

Class: Protein modification

Member: Deoxyhypusine hydroxylase, gene dohh, UniProt A5JZ19, EC 1.14.99.29
  [eIF5A protein]-deoxyhypusine + AH2 + O2 = [eIF5A protein]-hypusine + A + H2O [RHEA:14101] PMID:23505486
  Cofactors: Fe(2+)
  Function: Catalyzes the hydroxylation of the N(6)-(4-aminobutyl)-L-lysine intermediate produced by deoxyhypusine synthase/DHPS on a critical lysine of the eukaryotic translation initiation factor 5A/eIF-5A. This is the second step of the post-translational modification of that lysine into an unusual amino acid residue named hypusine. Hypusination is unique to mature eIF-5A factor and is essential for its function.
  Evidence for the pathway: experimental (PMID:23505486)
